Ortholog: mitochondrial ribonuclease P protein 3
KEGG ortholog K17655
Symbol: MRPP3

## Diseases
Combined oxidative phosphorylation deficiency (H00891)

## Functional classification
KEGG Orthology (KO) > Brite Hierarchies > Protein families: genetic information processing > Mitochondrial biogenesis
Mitochondrial biogenesis > Mitochondrial DNA transcription, translation, and replication factors > Mitochondrial transcription and translation factors > Mitochondrial ribonuclease P

## Genes in model organisms
Homo sapiens (human): PRORP
Mus musculus (house mouse): Prorp
Drosophila melanogaster (fruit fly): mldr
Rattus norvegicus (rat): Prorp
Danio rerio (zebrafish): prorp

## References
Holzmann J et al. RNase P without RNA: identification and functional reconstitution of the human mitochondrial tRNA processing enzyme. Cell 135:462-74 (2008) doi:10.1016/j.cell.2008.09.013
